eIF5A regulation in response to inhibition of the nuclear export system
Homo sapiens pathway, WikiPathways WP3302
Classified as: cancer pathway; nuclear protein transport pathway

Model of eIF5A regulation in response to inhibition of the nuclear export system. Under normal conditions, IGF2BP1 is exported by XPO1 and binds to eIF5A in cytoplasm. The binding with IGF2BP1 prevents eIF5A from accumulating in mitochondria and inducing apoptosis. SINE (Selective Inhibitors of Nuclear Export) inhibits the nuclear export of IGF2BP1, resulting in decreased cytoplasmic IGF2BP1.
Based on figure Figure 6 in Miyake et al (https://europepmc.org/article/MED/25878333)

Steps of the pathway:
- IGF2BP1:XPO1 complex leads to IGF2BP1:XPO1 complex
- IGF2BP1:XPO1 complex leads to IGF2BP1:EIF5A complex
- IGF2BP1:EIF5A complex leads to Cell survival (dashed line)
- SINE [nucleus] inhibits XPO1 [nucleus]
- EXP4 (XPO4):EIF5A complex leads to EIF5A:EXP4 (XPO4) complex
- EIF5A:EXP4 (XPO4) complex leads to EIF5A
- EIF5A leads to IGF2BP1:EIF5A complex

Gene products (4): XPO4, EIF5A, IGF2BP1, XPO1

Small molecules: SINE (Wikidata Q65122840)

Diagram labels: Nucleus
References:
- Miyake T et al. (2015) XPO1/CRM1 Inhibition Causes Antitumor Effects by Mitochondrial Accumulation of eIF5A. Clin Cancer Res. PMID 25878333